The Channel-forming Polytheonamide B (Polytheonamide B) Family (TC 1.D.33)
============================================================

Transporter Classification Database family. Class 1: Channels/Pores; subclass 1.D: Non-Ribosomally Synthesized Channels.

Polytheonamide B, from the marine sponge, Theonella swinhoei, may form a β-helix that is stable in membranes (Oiki et al. 1997; Hamada et al. 2005). It forms channels with cation selectivity: H > Cs > Rb > K > Na (Oiki et al. 1997). Voltage-dependent transitions between brief openings and long closures were observed (Iwamoto et al. 2010; Matsuoka et al. 2011). It has been totally synthesized, and structural permutations have been designed (Ducho 2010; Inoue et al. 2010; Inoue 2011). Derivatives have been characterized with respect to their channel activities (Itoh et al. 2012; Shinohara et al. 2012).

Polytheonamide B (pTB), a highly cytotoxic polypeptide, is one of the most unusual nonribosomal peptides of sponge origin. pTB is a linear 48-residue peptide with alternating D- and L-amino acids and contains a total of eight types of nonproteinogenic amino acids. Hamada et al. (2010) determined the three-dimensional structure of pTB by NMR spectroscopy, structure calculation, and energy minimization. pTB adopts a single right-handed β(6.3)-helical structure in a 1:1 mixture of methanol/chloroform with a length of approximately 45 A and a hydrophilic pore of ca. 4 A inner diameter. These features indicate that pTB molecules form transmembrane channels that permeate monovalent cations as gramicidin A channels do. The strong cytotoxicity of pTB can be ascribed to its ability to form single molecule channels through biological membranes.